Causal activity model. Organism: Mus musculus.

1. activity of Fam237b [PMID 36599300]
   is causally upstream of or within regulation of appetite [PMID 36599300]
2. activity of Fam237b [PMID 36599300]
   is causally upstream of or within response to dietary excess [PMID 36599300]
3. activity of Fam237b [PMID 36599300]
   is causally upstream of or within response to food [PMID 36599300]

Gene products: Fam237b

Model: Fam237b mouse PMID:36599300